One subsystem of OptFlux repository model iAC560, a genome-scale metabolic model of Leishmania major strain Friedlin: 5 reactions and 11 genes.

- N2 Acetyl L ornithine + H2O -> Acetate + L Ornithine in the cytosol. acetylornithine deacetylase (EC 3.5.1.16), encoded by LmjF20.1550 or LmjF20.1560 or LmjF20.1570 or LmjF30.1380 or LmjF31.1130 or LmjF07.0270 or LmjF31.1810.
- H + L Ornithine -> CO2 + Putrescine in the cytosol. ornithine decarboxylase (EC 4.1.1.17), encoded by LmjF12.0280.
- Agmatine + H2O -> Putrescine + Urea in the cytosol. agmatinase (EC 3.5.3.11), encoded by LmjF23.0070.
- ATP + L Glutamate -> ADP + L Glutamate 5 phosphate in the cytosol. glutamate 5-kinase (EC 2.7.2.11), encoded by LmjF26.2710.
- L Glutamate 5 phosphate + H + Nicotinamide adenine dinucleotide phosphate reduced <-> L Glutamate 5 semialdehyde + NADP+ + Phosphate in the cytosol. glutamate-5-semialdehyde dehydrogenase (EC 1.2.1.41), encoded by LmjF32.3140.

Genes: LmjF20.1550, LmjF20.1560, LmjF20.1570, LmjF30.1380, LmjF31.1130, LmjF07.0270, LmjF31.1810, LmjF23.0070, LmjF32.3140, LmjF26.2710, LmjF12.0280

Subsystem: *Urea Cycle